Organism: Xanthomonas euvesicatoria pv. vesicatoria (strain 85-10) (Xanthomonas campestris pv. vesicatoria)

Sub-pathway: L-serine from 3-phospho-D-glycerate
Step 2 of 3: Phosphoserine aminotransferase, gene serC (XCV1689), UniProt Q3BUZ3, EC 2.6.1.52
  O-phospho-L-serine + 2-oxoglutarate = 3-phosphooxypyruvate + L-glutamate [RHEA:14329]
  4-(phosphooxy)-L-threonine + 2-oxoglutarate = (R)-3-hydroxy-2-oxo-4-phosphooxybutanoate + L-glutamate [RHEA:16573]
  Cofactors: pyridoxal 5'-phosphate
  Location: Cytoplasm
  Evidence for the pathway: by sequence model

Pathway: L-serine biosynthesis (amino-acid biosynthesis) in Xanthomonas euvesicatoria pv. vesicatoria (strain 85-10) (Xanthomonas campestris pv. vesicatoria).
